A mathematical model

Component concentrations
  values: Na_ext = 1 mM, Na_int = 0 mM, H_ext = 3.1623e-05 mM, H_int = 0.001 mM, NH4_ext = 0 mM, NH4_int = 0 mM
  d(Na_ext)/dtime = 100
Component fluxes
  plot = (-Na_ext) / (J_NHE3_Na / J_NHE3_Na_Max)

This is Weinstein_1995_NHE3 (CellML model, repository biosimulations/biosimulations-physiome).

Publication: PMID 7658195

Na/H antiporter ion transport kidney proximal tubule renal